Reaction: 10-Hydroxycarbazepine <=> Dihydroxycarbazepine
KEGG reaction R08322

[Equation]
10-Hydroxycarbazepine <=> Dihydroxycarbazepine

[Compounds]
* 10-Hydroxycarbazepine (C07493, C15H14N2O2)
* Dihydroxycarbazepine (C07495, C15H14N2O3)

[Substrate-product pairs]
* 10-Hydroxycarbazepine / Dihydroxycarbazepine (RC01552)

[Pathways]
* Drug metabolism - cytochrome P450 (map00982)

[Comment]
* unclear reaction
* incomplete reaction
